Compound: Fenpiclonil
KEGG compound C14268
Also called: 3-(2,3-Dichlorophenyl)-4-cyanopyrrole

Properties
* Formula: C11H6Cl2N2
* Exact mass: 235.9908
* Mol weight: 237.08

Classification
* Pesticides > Pesticides > Fungicides > Others

Cross-references
* CAS: 74738-17-3
* PubChem: 17395268
* ChEBI: 34759
* NIKKAJI: J470.032E
